# N-acyl-L-alpha-amino acid

SwissLipids class SLM:000508847.
Parent class: Fatty amides
Formula: C3H2NO3R2
SMILES: [O-]C(=O)[C@H]([*])NC([*])=O
ChEBI: CHEBI:59874
Lipid structures in the class: 4